HEPARIN (cpd27209) in ModelSEED biochemistry

formula C24H30N2O39R2S6, charge -8; SMILES *O[C@H]1O[C@H](COS(=O)(=O)[O-])[C@@H](O[C@@H]2O[C@H](C(=O)[O-])[C@@H](O[C@H]3O[C@H](COS(=O)(=O)[O-])[C@@H](O[C@@H]4O[C@@H](C(=O)[O-])[C@@H](O*)[C@H](O)[C@H]4OS(=O)(=O)[O-])[C@H](O)[C@H]3NS(=O)(=O)[O-])[C@H](O)[C@H]2OS(=O)(=O)[O-])[C@H](O)[C@H]1NS(=O)(=O)[O-]

Synonyms: enoxaparin

MetaCyc HEPARIN

Consumed in:
- HEPARIN <=> Oligosaccharide-With-4-deoxy-D-gluc (rxn18954, EC 4.2.2.7)
- HEPARIN <=> Sulfate + Unstaurated-Sugars (rxn18955, EC 4.2.2.8)
- HEPARIN <=> 4-deoxy-2-O-sulfo-beta-L-erythro-hex-4-enopyranuronosyl-(1,4)-D-N-sulfoglucosamine 6-O-sulfate (rxn41732, EC 4.2.2.7)